Organism: Escherichia coli K-12
Assembly: Heterooctadecamer

Components:
1. csgE (Curli production assembly/transport component CsgE, UniProt P0AE95), 9 copies
2. csgG (Curli production assembly/transport component CsgG, UniProt P0AEA2), 9 copies

EMDB maps: EMDB-2750
Evidence: physical interaction evidence used in manual assertion (ECO:0000353); intact:EBI-16121714
References: PMID 30892177, PMID 25219853, PMID 30018113, PMID 32632300

Complex: Curli secretion complex
Complex Portal accession: CPX-4743
Also called: Curli secretion channel complex

Secretion complex required for the production of Curli, a class of functional amyloid fibers that serve as protein scaffolds in the extracellular biofilm matrix. Unstructured CSGA (P28307), the major curli subunit, is transported into the periplasmic space by the SecYEG translocon (CPX-1096) and maintained in a soluble, secretion-competent state by CSGC prior to delivery to the outer membrane CSGG pore by the periplasmic accessory protein CSGE. CSGE assembles into a nonameric ring that caps the periplasmic vestibule of the CSGG pore. The GSGE-GSGG pore fully or partially entraps the 129-residue CSGA, leads to a decrease in its conformational space, creating an entropic potential favouring polypeptide folding and facilitating its entropy-driven diffusion across the outer membrane.

Properties: CSGE and CSGG forms an encaging complex enclosing a central cavity of approximately 24,000 A3. The adapter protein CSGF (P0AE98) binds the CSGG but it is not currently clear if this as part of the stable secretion complex.

Gene Ontology: curli secretion complex (GO:0062155); cell outer membrane (GO:0009279); protein secretion by the type VIII secretion system (GO:0098777); curli assembly (GO:0098775); protein transmembrane transport (GO:0071806); single-species biofilm formation (GO:0044010); protein transmembrane transporter activity (GO:0008320)